Ruscopine
KEGG compound C08510

Properties:
* Formula: C16H26N4O2
* Exact mass: 306.2056
* Mol weight: 306.40

Cross-references:
* CAS: 3912-65-0
* PubChem: 10703
* KNApSAcK: C00001553 C00002308
* NIKKAJI: J8.274K
